acetovanillone
Sus scrofa, Comparative Toxicogenomics Database, MeSH C056165

Acetovanillone results in decreased expression of mRNA:
- CCL2 (PMID 23380242)

Interactions in context:
- acetovanillone inhibits the reaction [titanium dioxide results in increased expression of CCL2 mRNA] (PMID 23380242)
- acetovanillone inhibits the reaction [Aldosterone results in increased activity of NFE2L2 protein] (PMID 24512358)
- acetovanillone inhibits the reaction [titanium dioxide results in increased expression of VCAM1 mRNA] (PMID 23380242)
